Organism: Mus musculus
Source: miRTarBase
Content: experimentally tested microRNA to target interactions; genes are those of the organism named

Weak evidence from HITS-CLIP聽, PMID 24038734 (1):
- Cd59a (CD59a antigen)

microRNA: hsa-miR-182-5p
